A pathway in Mus musculus.

Steps of the pathway:
- Smad2 is converted to Smad2 {P} (catalysed by (Acvr1, Cfc1, Nodal, Acvr2a))
- Smad2 {P} is converted to Smad4:Smad2 {P} complex
- Smad4:Smad2 {P} complex is converted to Smad4:Smad2 {P} complex
- Smad4:Smad2 {P} complex -> (Foxa2, T) (transcription/translation)
- Mir127 inhibits Lefty2 (dashed line)
- Lefty2 inhibits (Acvr1, Cfc1, Nodal, Acvr2a)
- Smad4 is converted to Smad4:Smad2 {P} complex

Gene products (10): Lefty2, Mir127, Acvr1, Cfc1, Smad2, Nodal, Acvr2a, Smad4, Foxa2, T

This is the pathway: miR-127 in mesendoderm differentiation
Organism: Mus musculus. WikiPathways WP3991.
Classified as: embryonic stem cell; signaling pathway pertinent to development

Schematic representation depicts the mechanism of miR-127 in accelerating mesendoderm differentiation. miR-127, through the complementary pairing, suppresses the expression of Lefty2, which is referred to as antagonist to the nodal pathway. Thus, miR-127 induces p-Smad2 expression and finally up-regulates expression of mesendoderm markers.

Diagram labels: Nucleus
References:
- Ma H et al. (2016) MicroRNA-127 Promotes Mesendoderm Differentiation of Mouse Embryonic Stem Cells by Targeting Left-Right Determination Factor 2. J Biol Chem. PMID 27072135